PMID:19932218mouse LN
Organism: Mus musculus
Type: Gene Ontology causal activity model

Steps, upstream to downstream:
1. activity of Bgn [genetic interaction: PMID 19932218]
   is causally upstream of or within articular cartilage development [genetic interaction: PMID 19932218]
2. activity of Epyc [mutant phenotype: PMID 19932218]
   is causally upstream of or within step 3 (bone development) [genetic interaction, mutant phenotype: PMID 19932218]
3. bone development
   occurs in: femur [PMID 19932218]
4. activity of Epyc [genetic interaction: PMID 19932218]
   is causally upstream of or within articular cartilage development [genetic interaction: PMID 19932218]
5. activity of Bgn [genetic interaction: PMID 19932218]
   is causally upstream of or within step 6 (bone development) [genetic interaction: PMID 19932218]
6. bone development
   occurs in: femur [PMID 19932218]
Other statements:
- Epyc (active in extracellular matrix (part of cartilage)) [direct assay: PMID 19932218]

Gene products: Bgn, Epyc